MNXR144722: anteisoheptadecanoyl-lipoteichoic acid synthesis (n=24), linked, glucose substituted

Reaction: 24 UDP (MNXM1102128) + Anteisoheptadecanoyllipoteichoic acid (n=24), linked, glucose substituted (MNXM8307) = 24 UDP-alpha-D-glucose (MNXM1364019) + Anteisoheptadecanoyllipoteichoic acid (n=24), linked, unsubstituted (MNXM5622)
Not balanced or not checked.
EC numbers: 2.4.1.52 (poly(glycerol-phosphate) alpha-glucosyltransferase)

The same reaction in each source database:
- ModelSEED rxn10302 (anteisoheptadecanoyl-lipoteichoic acid synthesis (n=24), linked, glucose substituted): 24 UDP-glucose + Anteisoheptadecanoyllipoteichoic acid (n=24), linked, unsubstituted = 24 UDP + Anteisoheptadecanoyllipoteichoic acid (n=24), linked, glucose substituted
